Tryptophan (Trp)–indole metabolism and its pathological consequences
Harnessing Dietary Tryptophan: Bridging the Gap Between Neurobiology and Psychiatry in Depression Management. Amanda Chabrour Chehadi, et al. Int J Mol Sci. 2026 Jan;27(1). PMC12787022, F5

Tryptophan (Trp)–indole metabolism and its pathological consequences. Gut microbiota such as Escherichia coli and Bacteroides spp. metabolize dietary Trp via tryptophanase into indole. Host and environmental factors (genetics, diet, stress, aging, physical activity) modulate this pathway. Dysregulated Trp metabolism reduces serotonin (5-HT) availability, impairing enteric nervous system (ENS) signaling, metabolism, glucose absorption, and intestinal motility, contributing to chronic gastrointestinal disorders such as ulcerative colitis. Indole derivatives, particularly indoxyl sulfate (IS), accumulate when excretion is impaired, leading to systemic inflammation, oxidative stress, and cellular damage in the colon and liver. Overexpression of indoleamine 2,3-dioxygenase 1 (IDO1) and tryptophan 2,3-dioxygenase 2 (TDO2) further links altered Trp metabolism to carcinogenic processes in the brain, breast, and lungs. This highlights the central role of Trp–indole metabolism in the gut–brain–immune axis, cancer progression, and systemic disease
